LINC00114 (Homo sapiens): relations recorded in Comparative Toxicogenomics Database

LINC00114 is affected by aflatoxin B1 [PMID 27153756, 30157460]; benzo[a]pyrene [PMID 27901495]; chloropicrin [PMID 28476498]; crocidolite asbestos [PMID 29523930].